NOC2L (nucleolar complex associated 2 homolog (S. cerevisiae))
Signalling relations curated in SPIKE. Organism: Homo sapiens.

Interacts with: GIPC1 (Y2H) [PMID 17145710]; LRIF1 (Y2H) [PMID 16189514]; RBFOX1 (Y2H) [PMID 16713569]; ATN1 (Y2H) [PMID 16713569, 17145710]; ILK (Y2H) [PMID 17145710]; MAGED1 (Y2H) [PMID 17145710]; PHLDA3 (Y2H) [PMID 17145710]; BRF2 (Y2H) [PMID 17145710]